Protein: FLCN (folliculin)
Species: Homo sapiens
Database: PhosphoSitePlus regulatory sites
Protein type: Tumor suppressor
UniProt: Q8NFG4

Modified sites with a known effect (6):
- S62 phosphorylation: NSRMRAHsPAEGASV | function: protein degradation; molecular association, regulation; intracellular localization; activity, inhibited; enzymatic activity, induced; phosphorylation | process: cell cycle regulation; carcinogenesis, induced; cell growth, induced; autophagy, inhibited; signaling pathway regulation | protein binding: FNIP2 (induced); RRAGC (disrupted) | note: regulates mTORC1 localization and activity, induces TFEB phosphorylation; induces localization of mTORC1, increases phosphorylation of mTORC1 targets, regulates mTORC1 pathway | PMID 23874397; 31395606; 37083230
- S73 phosphorylation: GASVESSsPGPKKSD | function: protein degradation; intracellular localization; activity, inhibited; phosphorylation | process: cell cycle regulation; carcinogenesis, induced; signaling pathway regulation | note: induces localization of mTORC1, increases phosphorylation of mTORC1 targets, regulates mTORC1 pathway | PMID 23874397; 31395606
- S406 phosphorylation: CVRIIPYsSQYEEAY | domain Folliculin_C | function: molecular association, regulation | protein binding: FNIP2 (induced); LC3B (disrupted); GABARAP (disrupted) | PMID 25126726
- S537 phosphorylation: EDTQKLLsILGASEE | domain Folliculin_C | function: molecular association, regulation | protein binding: FNIP2 (induced); LC3B (disrupted); GABARAP (disrupted) | PMID 25126726
- S542 phosphorylation: LLSILGAsEEDNVKL | domain Folliculin_C | function: molecular association, regulation | protein binding: FNIP2 (induced); LC3B (disrupted); GABARAP (disrupted) | PMID 25126726
- S571 phosphorylation: HLMSTVRsPTASESR | function: intracellular localization; phosphorylation | process: cell cycle regulation; carcinogenesis, induced; signaling pathway regulation | note: induces localization of mTORC1, increases phosphorylation of mTORC1 targets, regulates mTORC1 pathway | PMID 31395606
